MNXR164030: reaction in the MetaNetX namespace

Reaction: an [E1 SAMP-activating enzyme]-L-cysteine + adenylylcarboxyglycine residue = AMP + an S-[SAMP]-[E1 SAMP-activating enzyme]-L-cysteine
Not balanced or not checked.

The same reaction in each source database:
- MetaCyc RXN-18690: an [E1 SAMP-activating enzyme]-L-cysteine + a carboxyadenylated [SAMP] C-terminal glycine => an S-[SAMP]-[E1 SAMP-activating enzyme]-L-cysteine + AMP + H+
